TSHB
Type: protein
Organism: Homo sapiens
Identifier: P01222
Protein name: Thyrotropin subunit beta

Targets:
1. TSHB stabilizes SLC5A5 (indirect). PMID 14623893
2. TSHB up-regulates TSHR by binding. PMID 12045258
3. TSHB is a component of TSH (complex). PMID 8196184
4. TSHB increases the expression of SLC5A5 by transcriptional regulation. PMID 14623893